GSTA4
Type: protein
Organism: Homo sapiens
Identifier: O15217
Protein name: Glutathione S-transferase A4

Curated causal relations that act on it:
- ROS (stimulus) up-regulates GSTA4 (indirect).
  Evidence (PMID 12646569; Chlorocebus aethiops, COS cell): We have also provided evidence that the mitochondrial GSTA4-4 level markedly increases in COS cells under oxidative stress conditions, suggesting its critical role in maintaining the GSH homeostasis under conditions of chemical and oxidative stress
- PKA (protein family: PRKACA, PRKACG, PRKACB) up-regulates the activity of GSTA4 by phosphorylation at Ser189 (QEYTVKLsNIPTIKR).
  Evidence (PMID 12646569; Chlorocebus aethiops): Mutational analysis show that the putative mitochondrial targeting signal resides within the C-terminal 20 amino acid residues of the protein and that the targeting signal requires activation by phosphorylation at the C-terminal-most protein kinase A (PKA) site at Ser-189 or protein kinase C (PKC) site at Thr-193.
- PKC (protein family: PRKCG, PRKCB, PRKCA, PRKCH, PRKCI, PRKCE, PRKCQ, PRKCZ, PRKCD) up-regulates the activity of GSTA4 by phosphorylation at Thr193 (VKLSNIPtIKRFLEP).
  Evidence (PMID 12646569; Chlorocebus aethiops): Mutational analysis show that the putative mitochondrial targeting signal resides within the C-terminal 20 amino acid residues of the protein and that the targeting signal requires activation by phosphorylation at the C-terminal-most protein kinase A (PKA) site at Ser-189 or protein kinase C (PKC) site at Thr-193.
- HSPA1A (Heat shock 70 kDa protein 1A) up-regulates the activity of GSTA4 by relocalization; target modified by phosphorylation:Thr193;Ser189.
  Evidence (PMID 21929724): Model showing Ser189/Thr193 protein kinase dependent phosphorylation of GST A4‐4 has increased affinity for chaperone Hsp70 which activates mitochondrial competent import signals for GSTA4‐4.  Protein kinase A mediated phosphorylation of serine residues of CYPs increases the affinity of proteins for binding to cytoplasmic chaperones such as heat shock proteins (Hsp), Hsp70/Hsp90, resulting in increased mitochondrial translocation
- HSPA1B (Heat shock 70 kDa protein 1B) up-regulates the activity of GSTA4 by relocalization; target modified by phosphorylation:Thr193;Ser189.
  Evidence (PMID 21929724): Model showing Ser189/Thr193 protein kinase dependent phosphorylation of GST A4‐4 has increased affinity for chaperone Hsp70 which activates mitochondrial competent import signals for GSTA4‐4.  Protein kinase A mediated phosphorylation of serine residues of CYPs increases the affinity of proteins for binding to cytoplasmic chaperones such as heat shock proteins (Hsp), Hsp70/Hsp90, resulting in increased mitochondrial translocation